CCNK: innate immunity interactions
Curated in InnateDB. Organism: Homo sapiens.

- CCNK physically associates with CDK12 (physical association). anti bait coimmunoprecipitation, epithelial cell, embryonic kidney cell line, PMID 22012619
- CCNK physically associates with CDK12 (physical association). anti tag coimmunoprecipitation, epithelial cell, embryonic kidney cell line, PMID 22988298
- CDK13 physically associates with CCNK (physical association). anti tag coimmunoprecipitation, epithelial cell, embryonic kidney cell line, PMID 22988298